Relations of Homo sapiens BCL2 in Comparative Toxicogenomics Database, through Pathway Commons (part 1 of 2)
Gene-to-gene relations here were derived automatically, often by joining two papers through a shared chemical. They need not mean that one gene acts on the other.

BCL2 catalyses a step that precedes the step catalysed by IL1B [PMID 23994555].
BCL2 changes the state of AGT [PMID 15449323, 31144504]; AKT1 [PMID 16215670]; ATP5PF [PMID 15949477, 23994555]; BAK1 [PMID 17308071]; BAX [PMID 20664932]; BECN1 [PMID 19325567]; BID [PMID 11723234, 12170773, 15449323, 17574045, 17673311, 17879260 and 5 more]; C5 [PMID 10777245, 15449323]; CASP3 [PMID 8840993, 11723234, 12170773, 15449323, 15516989, 15538973 and 17 more]; CASP4 [PMID 30576621]; CASP6 [PMID 30576621]; CASP7 [PMID 15449323, 17301063, 30576621]; CASP8 [PMID 15516989, 18359480, 20856197, 21889928, 30576621]; CASP9 [PMID 15516989, 16199534, 20856197, 21618512, 21889928, 30576621]; CREBBP [PMID 19631782]; CXCL8 [PMID 15449323, 16715183]; CYCS [PMID 9873064, 15735709, 17200714, 21160028]; DAXX [PMID 19631782]; HIF1A [PMID 15449323, 19263519]; IL2 [PMID 22429591, 23994555]; ITPR1 [PMID 19325567]; KLK1 [PMID 11151026, 11577002]; LDHA [PMID 15449323, 26270818]; MAPK1 [PMID 21420390]; MAPK3 [PMID 21420390].
BCL2 changes the state of MMP2 [PMID 11929863, 17561096, 23994555]; PARP1 [PMID 8840993, 11723234, 12170773, 15449323, 15538973, 16199534 and 9 more]; PLCG1 [PMID 11577002, 16215670]; PML [PMID 19631782]; PRNP [PMID 19697239, 23994555]; PTK2 [PMID 8840993, 10534122, 11577002, 11723234, 12168106, 12170773 and 25 more]; S100A2 [PMID 15449323, 21924240]; S100A4 [PMID 15449323, 21924240]; SP100 [PMID 19631782]; SUMO1 [PMID 19631782]; TP53 [PMID 17136320, 19631782, 22886373, 23994555]; VHL [PMID 15449323, 19263519].
BCL2 controls consumption of ethanol [PMID 23994555].
BCL2 controls expression of AGTRAP; BAX [PMID 20856197, 21420390, 30576621]; BID [PMID 30576621]; BIRC2 [PMID 11577002]; BIRC3 [PMID 11577002]; CASP3 [PMID 11577002]; CFLAR [PMID 17673311]; CYBA; ICAM1; MYC [PMID 11775218]; TFF1 [PMID 15033812]; VCAM1; VEGFA [PMID 12576871]; XIAP [PMID 16215670].
BCL2 controls production of 4-nitroaniline [PMID 11577002]; L-ascorbic acid [PMID 15449323]; reactive oxygen species [PMID 23994555].
BCL2 has its expression controlled by ABCB1 [PMID 22269388]; ADIPOQ [PMID 16814256]; ADM2 [PMID 34434487]; ADRB2 [PMID 30986742]; AGRN [PMID 36620879]; AGT; AKT1 [PMID 20386985]; ALDH2 [PMID 19429258]; ANGPT2 [PMID 31838054]; APP; ARTN [PMID 20305694]; ASAH2; ASRGL1 [PMID 33347704]; ATF2 [PMID 17219413, 30090515]; ATF3 [PMID 35061333]; BBC3 [PMID 26524635, 35022897]; BCAR1; BCL9 [PMID 31112718]; BID [PMID 20154269]; CASP8 [PMID 20833157]; CAT [PMID 16115949]; CDKN1A [PMID 28757460]; CDKN2A [PMID 33932074]; CEBPA [PMID 32623605]; CNR2.
BCL2 has its expression controlled by COMMD1 [PMID 23401744]; CTNNB1 [PMID 34434487]; CXCL8 [PMID 22015448]; CYP3A5 [PMID 26302866]; DDIT3 [PMID 20686688, 29981725]; DLL4 [PMID 27334972]; DNAJC3 [PMID 31966674]; DNM1L [PMID 37084995]; EDN1; EGF [PMID 24758408]; EIF4E [PMID 30836163]; ERN1 [PMID 22543052]; ESR1 [PMID 8758925, 10542244, 12070310, 12086670, 12789290, 15920759 and 11 more]; ESR2 [PMID 19264808]; F3; F7; FANCA [PMID 37483096]; FASLG [PMID 31445927]; FBP1 [PMID 28624442]; FBXO22 [PMID 34182063]; FOXO3; FOXP3 [PMID 31900833]; GAPDH [PMID 29886133]; GH1 [PMID 23851143]; GJA1 [PMID 34785303].
BCL2 has its expression controlled by GLI1 [PMID 22087285]; GLI2 [PMID 22087285]; GSN [PMID 22403704]; GSTA1 [PMID 16890185]; HDAC9 [PMID 36322813]; HIF1A [PMID 25108166, 29341321, 30448556]; HIPK2 [PMID 19128456]; HK2 [PMID 32619556]; HOMER3 [PMID 23725168]; ID1 [PMID 31079498]; IDH1 [PMID 26951332]; IFNA1 [PMID 17959036]; IFNA13 [PMID 17959036]; IFNG [PMID 17960384]; IGF1 [PMID 31226463]; IKBKB [PMID 17029595]; IL1B [PMID 21382956]; IL4 [PMID 8822937]; IL6 [PMID 18638462, 29341321]; ING4 [PMID 21052098]; INS [PMID 26364587, 28628672]; KCNMA1; KCNMB1; KPNA4 [PMID 36515797]; LEP [PMID 36907275].
BCL2 has its expression controlled by LY96 [PMID 29111459]; MAOA [PMID 35202708]; MAPK14 [PMID 19540902]; MAPK8 [PMID 19540902, 24680927, 28185768]; MAPT; MARVELD1 [PMID 31205918]; MCU [PMID 34717963]; MEG3 [PMID 32057180]; MIR155 [PMID 26844784]; MIR16-1 [PMID 26597031]; MIR17 [PMID 37483096]; MIR182 [PMID 34560092]; MIR184 [PMID 35690295]; MIR205 [PMID 29464002]; MIR21 [PMID 23052036, 23359184, 24535223]; MIR337 [PMID 34697729]; MIR342 [PMID 29464002]; MIR34A [PMID 27226226]; MIR3663 [PMID 33838155]; MIR497; MIR630 [PMID 21274007]; MIR671 [PMID 36515797]; MT1A [PMID 16291239]; MTA1 [PMID 19810103]; MYC [PMID 12695333, 16352593, 17082179, 23403638].
BCL2 has its expression controlled by NDFIP1 [PMID 26300475]; NEAT1 [PMID 29575151, 34687491]; NFE2L2 [PMID 8758925, 10542244, 12070310, 12086670, 12789290, 15920759 and 12 more]; NFKBIA [PMID 17029595]; NGF [PMID 24244623]; NOG [PMID 27188386]; NORAD [PMID 37406984]; NQO2 [PMID 19661309]; NR4A1 [PMID 20660371]; ODC1; P2RY11 [PMID 21503959]; PARP1 [PMID 28444915, 28983606, 33771647]; PCNA [PMID 37483096]; PDGFB [PMID 21483469]; PHLPP1 [PMID 34182063]; PINK1 [PMID 30707903]; PML [PMID 20377131]; PRDX2 [PMID 20347000]; PRKAR2B [PMID 35524977]; PRKCE; PSEN1; PSMB9 [PMID 35506645]; PTMA; PVT1 [PMID 35213076]; RASAL2 [PMID 34826200].
BCL2 has its expression controlled by REG3A [PMID 37209277]; RELA [PMID 18852136, 20154269, 21347231]; RHOA [PMID 16470222]; RNF34 [PMID 16407826, 16596200]; SERPINB5 [PMID 19944674]; SIRT1 [PMID 25472572, 34333021, 37436358]; SKP2 [PMID 34697729]; SLC31A1; SLC39A6 [PMID 19887557]; SLC39A8 [PMID 30342059]; SNCA [PMID 31059759]; SOD2 [PMID 25330300, 31175926]; SOS1-IT1 [PMID 35279586]; STAT3 [PMID 10023775, 15735721, 16048438, 16048439, 16081048, 17428862 and 4 more]; STK11 [PMID 36843289]; TDRG1; TGFB1 [PMID 28689299, 35142421]; TGFB2 [PMID 20606027]; TLR4 [PMID 34687491]; TNF; TNFRSF10B [PMID 20686688, 30817944]; TNFSF10 [PMID 16489027, 17767197, 18226269, 19497411, 19509267, 19643600 and 4 more]; TP53 [PMID 10329733, 20549698, 21821060, 27634759, 28960612]; TP73 [PMID 21214929]; TRAP1 [PMID 33465424].
BCL2 has its expression controlled by TRPM7 [PMID 37483096]; TXN [PMID 36812960]; TXNIP [PMID 34318539]; UCA1 [PMID 36515797]; VEGFA; WNT1 [PMID 30171970].
BCL2 has its state changed by ABCB6 [PMID 17136320, 21266531]; ABCC1 [PMID 11739184, 12018890, 15761769, 17374990, 18412143, 20403207 and 1 more]; ABCC10 [PMID 10822281, 11726273, 19841739]; ABCC4 [PMID 17136320, 28885828]; ACHE [PMID 20190558, 30080993]; ACO2 [PMID 17136320]; ADIPOQ [PMID 17136320, 18931039]; AGT [PMID 15123525, 16531806, 16940222, 17136320, 17709902, 18550065 and 11 more]; AHR [PMID 17136320, 17669606, 21753779]; AKR1B1 [PMID 17136320]; AKR7A2 [PMID 17136320, 22001351]; APEX1 [PMID 17136320, 23370007]; APP [PMID 17136320, 19464278, 21706413]; AQP9 [PMID 11739184, 15336539, 15761769, 16968895, 17374990, 18412143 and 4 more]; AR [PMID 17136320, 17325745]; ATG5 [PMID 17136320, 31926197]; ATP13A2 [PMID 17136320, 22265822]; B2M [PMID 17136320, 21864514]; BCHE [PMID 20190558, 26088127, 30080993]; BECN1 [PMID 17136320, 22869613]; BMI1 [PMID 17136320, 21445297]; BRCA1 [PMID 17136320, 22192953]; CA2 [PMID 21708216]; CASP3 [PMID 16945329, 17136320]; CAT [PMID 15795063, 15855331, 16091123, 16115949, 17136320, 18818525 and 8 more].
BCL2 has its state changed by CCL11 [PMID 12797483, 17136320]; CCL5 [PMID 12797483, 17136320]; CD28 [PMID 14607919, 17136320]; CD40LG [PMID 17136320, 22295117, 27634759]; CES2 [PMID 8930175, 20190558]; CSF3 [PMID 11739184, 15761769, 17374990, 18412143, 20403207, 22940758]; CYP1A1 [PMID 17136320, 17477947, 17669606, 35395335]; CYP2A6 [PMID 10616189, 26088127]; CYP2D6 [PMID 15625333, 16595712, 20190558, 21241245]; CYP2E1 [PMID 10498651, 17136320, 18845238, 22222162]; CYP3A4 [PMID 17136320, 21566342]; CYP3A5 [PMID 17136320, 26302866]; DDAH2 [PMID 17136320, 32135237]; DFFB [PMID 17136320, 31401084]; EGF [PMID 17136320, 35385781]; EGR1 [PMID 12517959, 17136320]; ELANE [PMID 10843967, 11919081, 17136320]; EPO [PMID 12200812, 17136320]; ESR2 [PMID 17136320, 20463317]; FLOT1 [PMID 22669515, 32061152]; FLOT2 [PMID 22669515, 32061152]; FN1 [PMID 17136320, 17395008]; FTH1 [PMID 17136320, 18931039]; GADD45G [PMID 17136320, 23313378]; GCLC [PMID 17136320, 32715377].
BCL2 has its state changed by GCLM [PMID 17136320, 32715377]; GLRX3 [PMID 17136320]; HBB [PMID 17136320, 29255069]; HBEGF [PMID 17136320, 19193634]; HMOX1 [PMID 12690112, 17136320, 18842672, 19428335, 23266269, 23318726]; HRAS [PMID 17136320, 22307971]; HSPD1 [PMID 17136320, 20351780]; IFNB1 [PMID 16826196, 17136320]; IGF1 [PMID 17136320, 20733350]; IL18 [PMID 17136320, 19561311]; IL1B [PMID 10802230, 11710721, 16582018, 17136320, 19281832, 19428335 and 2 more]; IL4 [PMID 17136320, 27634759]; IL5 [PMID 12797483, 17136320]; IL6 [PMID 12690112, 17136320, 19961840, 20621171, 23318726]; KHK [PMID 17136320, 19158351]; LAT2 [PMID 17136320, 32587277]; LDHA [PMID 17136320, 20133848]; LEP [PMID 11342529, 17136320]; LGALS1 [PMID 17136320, 20695460]; LGALS3 [PMID 17136320, 23994248, 34894372]; MAP2K4 [PMID 16707465, 17136320]; MAP3K1 [PMID 11160861]; MAPK14 [PMID 9312139, 9735392, 10567572, 10669763, 10766756, 11077443 and 19 more]; MAPK8 [PMID 9312139, 9563469, 9735392, 9738012, 10567572, 10669763 and 42 more]; MAPK9 [PMID 18412143].
BCL2 has its state changed by MFN2 [PMID 17136320, 24898700]; MIR497 [PMID 17136320, 21878650]; MT2A [PMID 16402917, 17136320, 19433272]; MYC [PMID 17136320, 17628013, 20620131]; NAMPT [PMID 17136320, 20133848]; NCF1 [PMID 17136320, 21742780]; NCF2 [PMID 17136320, 22532027]; NFE2L1 [PMID 17136320, 33838154]; NFE2L2 [PMID 17136320, 21327864, 21753779, 22192953, 22546375, 23954465 and 2 more]; NGB [PMID 17136320, 23508993]; NOX1 [PMID 17136320, 22307971]; NOX4 [PMID 17136320, 22433871, 27286880]; NR1I3 [PMID 17136320, 32428594]; NRF1 [PMID 17136320, 21401886]; ODC1 [PMID 17136320, 21523861]; PAK1 [PMID 12855698, 17136320]; PDGFA [PMID 17136320]; PDGFB [PMID 11710721, 17136320, 21251946]; PDGFRB [PMID 17136320, 29857117]; PIK3R1 [PMID 17136320, 28836394]; PINK1 [PMID 17136320, 20547144]; PPARG [PMID 17136320, 22108328]; PRDX1 [PMID 17136320, 27517622]; PRDX6 [PMID 17136320, 21166495]; PRKAA1 [PMID 16380484, 17136320, 17916771, 19442239, 21145922].
BCL2 has its state changed by PRKAA2 [PMID 17136320, 21145922]; PRKN [PMID 15198987, 17136320, 31926197]; PRNP [PMID 17136320, 19697239]; PRODH [PMID 16303758, 17136320]; PTGES3 [PMID 17136320, 30204910]; PTK2 [PMID 17136320, 21652541]; PTMA [PMID 17136320, 19442654]; RAC1 [PMID 10973919, 12719791, 16150460, 17136320, 17950325]; RNF7 [PMID 17136320, 17240529]; S100A7 [PMID 17136320, 18194266]; S100B [PMID 16376947, 17103373, 17136320]; SELENOK [PMID 16962588, 17136320]; SFRP5 [PMID 17136320, 28834606]; SIRT3 [PMID 17136320, 27125970]; SLC16A1 [PMID 15173093, 17976262, 19023563, 19239227, 26088127]; SLC2A1 [PMID 11739184, 15761769, 17064664, 17374990, 18412143, 20403207]; SNCA [PMID 15234109, 17136320, 24452053, 27424009]; SOD1 [PMID 17136320, 22129737]; SOD2 [PMID 11929863, 12031898, 12361705, 14514642, 15683720, 15855331 and 15 more]; STC1 [PMID 17136320, 25370841]; STK17A [PMID 17136320, 21489989]; TGFB1 [PMID 11710721, 14732287, 16242776, 17136320, 21251946, 22129737 and 3 more]; THPO [PMID 17136320, 20523355]; TNF [PMID 9176145, 10802230, 10843709, 10973919, 10975995, 11264281 and 18 more]; TNFSF10 [PMID 17136320, 20971099, 23711929].
BCL2 has its state changed by TP53 [PMID 15059885, 15880691, 17136320, 34822033]; TRAP1 [PMID 16927372, 17136320]; TXN [PMID 17136320, 17654042, 20812253]; TXNRD1 [PMID 17136320, 29416738]; TYMP [PMID 15907805]; TYR [PMID 17136320, 20685355]; UCP2 [PMID 12858170, 17136320]; UROD [PMID 17136320, 21270338]; USP39 [PMID 17136320, 34822033]; VDAC1 [PMID 17136320, 32546528]; VDAC2 [PMID 17136320, 32546528]; VEGFA [PMID 12855698, 17136320]; XBP1 [PMID 17136320, 21138464]; XDH [PMID 17136320, 19158351].
BCL2 is affected by (+)-Tetrandrine [PMID 18495333, 26302866, 26822499, 31255635]; (+)-catechin [PMID 19557821, 23706674]; (-)-epigallocatechin 3-gallate [PMID 12672908, 15657356, 15975156, 16115949, 18250043, 19557821 and 4 more]; (-)-gambogic acid [PMID 15968715, 19084572, 19433130, 24373880, 33533530]; (-)-noscapine [PMID 20674069]; (1->3)-beta-D-glucan [PMID 17690738]; (20S)-ginsenoside Rg3 [PMID 26427350]; (20S)-ginsenoside Rh2 [PMID 26482938, 32762018]; (E)-roxithromycin [PMID 12921874]; (E,E)-germacrone [PMID 29655913]; (R)-adrenaline [PMID 36423730]; (R,R,R)-alpha-tocopherol [PMID 11805214, 20686688, 36058301]; (R,S)-Scoulerine [PMID 32590070]; (S)-amphetamine [PMID 23820845]; (S)-colchicine [PMID 22342440, 33617922, 33684465]; (S)-naringenin [PMID 30153467, 31254498, 36235125]; (S)-ropivacaine [PMID 34091999, 36193553]; (Z)-ligustilide [PMID 31765699]; 1'-acetoxychavicol acetate [PMID 15905586]; 1,1,1-Trichloro-2-(o-chlorophenyl)-2-(p-chlorophenyl)ethane [PMID 10545406, 22609851, 22937105, 35122929]; 1,2,5,6,9,10-hexabromocyclododecane [PMID 19356805, 28849447, 31200309, 35950316]; 1,2-dichloroethane [PMID 28973639, 34560092]; 1,3-thiazolidine-2,4-dione [PMID 15916743]; 1,4-benzoquinone [PMID 20499891, 30448556]; 1,4-naphthoquinone [PMID 30871965].
BCL2 is affected by 17beta-estradiol [PMID 10455518, 10545406, 11356682, 11896290, 15870704, 15897899 and 23 more]; 17beta-hydroxy-5alpha-androstan-3-one [PMID 27132804]; 18alpha-glycyrrhetinic acid [PMID 31325423]; 2''-galloylhyperin [PMID 28213291]; 2,2',4,4',5,5'-hexachlorobiphenyl [PMID 20638727, 21291966]; 2,2',4,4'-Tetrabromodiphenyl ether [PMID 22543052, 25639565, 25697951, 31675489, 32621570]; 2,2,2-tetramine [PMID 11369509, 14513838]; 2,3,7,8-tetrachlorodibenzodioxine [PMID 9677421, 15965093, 20044593, 34747641]; 2,3-bis(4-hydroxyphenyl)propionitrile [PMID 19264808]; 2,5-hexanedione [PMID 21901545, 22337490]; 2-(2-amino-3-methoxyphenyl)chromen-4-one [PMID 14506750, 17097560, 19747539, 27474067, 35142421]; 2-Hydroxy-6-(8,11,14-pentadecatrienyl)benzoic acid [PMID 18349320]; 2-acetamidophenol [PMID 31207345]; 2-deoxy-D-glucose [PMID 26079942]; 2-methoxy-17beta-estradiol [PMID 17418156, 36414027]; 2-tert-butylhydroquinone [PMID 22275372, 26878773, 31423616]; 2-trans,6-trans,10-trans-geranylgeranyl diphosphate [PMID 18031796]; 20-hydroxyecdysone [PMID 33878320]; 3,3',4,4',5-pentachlorobiphenyl [PMID 20840854]; 3,3',5,5'-tetrabromobisphenol A [PMID 22677475, 24596333, 27592553, 30951941, 35665993]; 3,3',5-triiodo-L-thyronine [PMID 11201846, 16021636]; 3,3'-Dichlorobenzidine [PMID 24604609]; 3,3'-diindolylmethane [PMID 16051428, 16580691, 22290291]; 3,4,8-Trimethyl-1H,2H,3H-imidazo[4,5-F]quinoxalin-2-imine [PMID 23810796]; 3,4-methylenedioxymethamphetamine [PMID 23820845].
BCL2 is affected by 3-chloropropane-1,2-diol [PMID 27732882, 28070108, 30107153, 33651226, 34915118]; 3-isobutyl-1-methyl-7H-xanthine [PMID 28628672]; 3-methyladenine [PMID 23912912, 25110043, 28408883, 33002460, 33010382, 36843289]; 4'-epidoxorubicin [PMID 14503796, 23867903, 26335193]; 4,4'-sulfonyldiphenol [PMID 28628672, 31601247, 33098627, 33749030]; 4,5,6,7-TETRABROMOBENZOTRIAZOLE [PMID 16489027]; 4,7-diphenyl-1,10-phenanthroline 4',4''-disulfonic acid [PMID 20096349]; 4-(N-nitrosomethylamino)-1-(3-pyridyl)butan-1-one [PMID 16582591, 16835749, 18508827, 21776270]; 4-amino-1,8-naphthalimide [PMID 25972196]; 4-hydroxyphenyl retinamide [PMID 7811993, 16187019, 16230421, 17159502, 28973697]; 4-nonylphenol [PMID 15461258]; 4-phenylbutyric acid [PMID 27816613, 29306025]; 4-vinylcyclohexene dioxide [PMID 37182589]; 5-aminolevulinic acid [PMID 20676910]; 5-aza-2'-deoxycytidine [PMID 18250043, 18636160, 21515334, 22082530, 27362941, 27915011]; 5-fluorouracil [PMID 7654318, 9388485, 14503796, 15754201, 15996812, 16391804 and 20 more]; 5alpha-pregnane-3,20-dione [PMID 19931389]; 6-anilino-5,8-quinolinedione [PMID 18544562]; 6-chloro-2,3,4,9-tetrahydro-1H-carbazole-1-carboxamide [PMID 37436358]; 6-oxocampestanol [PMID 32001316]; 7,8-dihydroxycoumarin [PMID 30738023, 37209277]; 8-Br-cAMP [PMID 11802967]; 9,10-anthraquinone [PMID 26915975]; 9,10-phenanthroquinone [PMID 29108775]; 9,11,13-octadecatrienoic acid [PMID 15961301].
BCL2 is affected by 9-Methoxycamptothecin [PMID 23369935]; 9-cis-retinoic acid [PMID 12189556, 15509776, 15731112, 16109544, 16909596, 17077328]; ABT-737 [PMID 17097560, 17200714, 32061152]; AH23848 [PMID 19407222]; ATP [PMID 21503959]; Adenosine, cyclic 3',5'-[hydrogen [p(s)]-phosphorothioate] [PMID 16822680]; Aloe emodin [PMID 19928967, 22210228]; Aluminum [PMID 31945389]; Amidines analog [PMID 32294457]; Ammothamnine [PMID 34459104]; Antrocin [PMID 21158420, 36565974]; Arsenic [PMID 11756236, 12899209, 25304211, 27838757, 30081983, 33736254]; Arsenic Trioxide [PMID 8704214, 9129041, 9716575, 9734658, 10340400, 10712780 and 138 more]; Aspidin [PMID 23628508]; Atranorin [PMID 22285236]; Auriculasin [PMID 30236598, 30817944]; BAY11-7085 [PMID 16407826]; BKM120 [PMID 30316766, 31539632]; Bavachinin [PMID 37358659]; Berberrubine [PMID 37142148]; Beta-Solamarine [PMID 17619073, 20647040]; Bisphenol A diglycidyl ether [PMID 21769449]; Brusatol [PMID 33465425]; Butylbenzyl phthalate [PMID 31016752, 35487445]; CARBENOXOLONE [PMID 23678415, 32971237].
BCL2 is affected by CEDRELONE [PMID 31857088]; CH-223191 [PMID 35123993]; CHIR 99021 [PMID 34687144]; Cardanol [PMID 26694491]; Chikusetsusaponin-IV [PMID 31004595]; Cinobufagin [PMID 23164673]; Clonidine [PMID 28115640]; Copper [PMID 16391388, 16962711, 23033007, 30911355, 31514009, 32302855 and 2 more]; Corynoxine B [PMID 30578841]; D-penicillamine [PMID 22843330]; DDE [PMID 19545618]; Dasatinib [PMID 18550857, 20629079, 20664932]; Dehydroascorbate [PMID 20166893]; Dehydroascorbic Acid [PMID 20166893]; Dendrobine [PMID 36058301]; Destruxin B [PMID 22465936, 23751424, 24434019]; Di-n-hexyl phthalate [PMID 33043605]; Diallyl sulfide [PMID 17647244, 18512326, 34724321]; Dictamnine [PMID 34861243]; Didymin [PMID 27899290]; Dithiothreitol [PMID 18022205]; Docetaxel [PMID 10606283, 14506750, 14724571, 15688368, 17317842, 19103299 and 2 more]; EC 3.4.21.4 (trypsin) inhibitor [PMID 19481592]; EUK-134 [PMID 25005833]; Enterolactone [PMID 19167446].
BCL2 is affected by Evodiamine [PMID 15710601, 20005289]; FREE Fe [PMID 19620254, 33285147]; Flavonoids analog [PMID 23063593, 23994555, 24036141, 28811126]; GSK690693 [PMID 30871965]; GW 9662 [PMID 17461445]; Galactose [PMID 23036742, 25892055, 34673010]; Galbanic acid [PMID 31576639]; Genipin [PMID 22245672]; Geniposide [PMID 22245672]; Geraniin [PMID 27097871]; Glucose [PMID 18088078, 19557821, 21413024, 21818840, 23192364, 23954465 and 16 more]; Glyphosate [PMID 24073338, 29908847, 30785197, 30907447, 31352102, 31751608 and 3 more]; Gold [PMID 25846798, 27470402]; Goserelin [PMID 16973256]; Grifolin [PMID 15949805]; Gyrophoric acid [PMID 22285236]; ICI 118551 [PMID 21570961]; Ilimaquinone [PMID 24930757]; Inositol [PMID 37863467]; Iron [PMID 19620254, 33285147]; Isoliensinine [PMID 26219228, 26389520]; JBIR-99 [PMID 31433962]; Kukoamine B [PMID 26065936, 26164594]; L-BMAA [PMID 27748814]; L-ascorbic acid [PMID 17166419, 21919647, 22245848, 24126434, 27381660].
BCL2 is affected by L-glutamic acid [PMID 32092300, 33617922, 35028790]; L-mimosine [PMID 18058236]; LY 364947 [PMID 35142421]; LY294002 [PMID 20386985, 21130731, 22046442, 27032576, 28185818, 29054700 and 6 more]; Lactic Acid [PMID 30851411]; Licochalcone A [PMID 30055311]; Licochalcone B [PMID 24384411]; Lithium [PMID 21878650, 26074776]; Longikaurin A [PMID 28801140]; Lupalbigenin [PMID 25964563]; Lupiwighteone [PMID 31604113]; ML-7 [PMID 26446980]; MeIQx [PMID 23810796]; Mecamylamine [PMID 16835749]; Melarsoprol [PMID 9226155]; Mitotane [PMID 9815696]; Monobutylphthalate [PMID 35487445, 35861251]; N'-Nitrosonornicotine [PMID 16582591, 16835749]; N,N,N',N'-tetrakis(2-pyridylmethyl)ethylenediamine [PMID 19887557, 33645215]; N,N-dimethylsphingosine [PMID 15498114]; N-[2-amino-6-[(4-fluorophenyl)methylamino]-3-pyridinyl]carbamic acid ethyl ester [PMID 9804146]; N-acetyl-L-cysteine [PMID 11341981, 17395010, 17542780, 18412143, 19082730, 19679660 and 28 more]; N-acetylsphingosine [PMID 9295281, 24420784]; N-benzyloxycarbonyl-L-leucyl-L-leucyl-L-leucinal [PMID 19540902, 20005289, 23423712]; N-methyl-4-phenylpyridinium [PMID 12880480, 17266988, 18496573, 19135049, 19524685, 20946892 and 31 more].
BCL2 is affected by N-methyl-D-aspartic acid [PMID 26065936]; N-methylnicotinate [PMID 33148531]; N-nitrosodiethylamine [PMID 19073162, 19931519, 21776270, 22393308, 30423403, 31129132 and 1 more]; N-phosphocreatine [PMID 37648050]; N-tosyl-L-phenylalanyl chloromethyl ketone [PMID 19679660]; NAD [PMID 12390773]; NORCANTHARIDIN [PMID 21266192, 29193574]; NS 1619 [PMID 21413024]; NS-398 [PMID 19056168]; Nicotine [PMID 12421819, 18448488, 18676776, 20061081, 20727180, 22743290 and 6 more]; Nitidine [PMID 36175965]; Nodularin [PMID 30562542]; Nutlin-3 [PMID 20422343, 35213076]; Obacunone [PMID 21333732, 25592883]; Omeprazole [PMID 30452898]; Ophiopogonin D [PMID 35905946]; PP2 [PMID 15175350, 17186241]; Pachymic acid [PMID 35524978]; Panduratin A [PMID 16497706]; Pemetrexed [PMID 19351772]; Pendulone [PMID 35288263]; PhIP [PMID 18174961, 23810796]; Piplartine [PMID 31518571, 35085581]; Platinum [PMID 25846798]; Polygodial [PMID 30935903].
BCL2 is affected by Polystyrenes [PMID 37084995]; Pramanicin [PMID 23441183]; Protolichesterinic acid [PMID 22063921]; Punicalagin [PMID 33720461]; Pyridostigmine bromide [PMID 31175926]; RU 58668 [PMID 15868441]; Ranitidine [PMID 19723537]; Rebamipide [PMID 29054700]; Resveratrol [PMID 12060119, 12510025, 12632486, 12689943, 12902349, 15633232 and 60 more]; Rosiglitazone [PMID 17018897, 17266988, 17461445, 19056168, 19482836, 19955217 and 1 more]; Ru360 [PMID 34717963]; S-(1,2-dichlorovinyl)-L-cysteine [PMID 15967204, 36336211, 37544576]; S-allylcysteine [PMID 17155983]; S-butyl-DL-homocysteine (S,R)-sulfoximine [PMID 11341981]; SB 203580 [PMID 16818652, 21420390, 23994742, 24036456, 25446857, 27032576 and 4 more]; SB-202190 [PMID 19540902, 34697729]; SCH772984 [PMID 35123989]; Salinomycin [PMID 29331652, 34806536]; Salmeterol xinafoate [PMID 14687023]; Sanggenon C [PMID 28849234, 36256535]; Schiff base [PMID 34157415]; Schizandrin A [PMID 32057180, 35321622]; Selenium [PMID 17523932, 27920530, 34612572]; Shikonin [PMID 25591861]; Silver [PMID 21611810, 24849675, 27021274, 27131904, 29665414].
BCL2 is affected by Spiroquinazoline [PMID 25743751]; Sulfur [PMID 35564597]; T-2 toxin [PMID 19524637, 21296132, 34581912]; TDZD-8 [PMID 21878650]; Tanshinone I [PMID 16009009, 19885617, 20369472, 21699893]; Tea [PMID 26800624]; Temsirolimus [PMID 19764996]; Terfenadine [PMID 12244568, 19289568]; Thiocarbamates [PMID 20209498]; Thioctic Acid [PMID 16990509, 21600978, 27544635]; Thiotepa [PMID 10822281]; Thymol [PMID 21640085]; Tiron [PMID 17395010]; Tomentosin [PMID 27922187, 30917517, 32227673]; Triptolide [PMID 25169008, 26134275, 30009776, 30394310, 30836114, 30926361]; Trolox [PMID 37497868]; Tubeimoside I [PMID 21687949]; U0126 [PMID 14506750, 15476743, 17317842, 18508827, 22101421, 23423712 and 2 more]; Verapamil [PMID 24373880, 30003979]; Vernodalin [PMID 32726518]; Vicanicin [PMID 22063921]; Vincristine [PMID 9815696, 15907805, 21182165]; Vitamin D metabolite [PMID 36442531]; Vitamin E [PMID 15566391, 30935902]; Xanthorrhizol [PMID 34664399].
BCL2 is affected by Y-27632 [PMID 20878077]; Zinc deficiency [PMID 12107073, 16472982, 16979875, 19887557, 20101602, 21600978]; [6]-Shogaol [PMID 18384088]; acadesine [PMID 33002460]; acetaldehyde [PMID 16814256, 35158046]; acetylsalicylic acid [PMID 12490308, 14636445, 15976387, 16199534, 17342322, 18564172 and 7 more]; acid [PMID 18512153]; acrolein [PMID 24376112, 29414845, 34958888, 37806080]; acrylamide [PMID 27920337, 28067054, 28959563, 32763439]; acrylonitrile [PMID 16173056, 35429547]; actinomycin D [PMID 11726273, 12927789, 16492401, 17581298]; afimoxifene [PMID 19698761, 21840388]; aflatoxin B1 [PMID 22743290, 26968497, 30126036, 30157460, 35304092]; aflatoxin M1 [PMID 34126166]; alachlor [PMID 10545406]; alantolactone [PMID 22721982, 24252419]; alborixin [PMID 27378626]; albuterol [PMID 11802967]; all-trans-acitretin [PMID 16109552, 16196285]; all-trans-retinoic acid [PMID 9342185, 9649124, 9671760, 10713328, 10750663, 10965999 and 32 more]; alpha phellandrene [PMID 25649747]; alpha-Zearalanol [PMID 16757814, 27224899]; alpha-mangostin [PMID 24480042, 26357513]; alpinumisoflavone [PMID 23850732]; alvespimycin [PMID 37586545].
BCL2 is affected by alvocidib [PMID 10887097, 10995888, 12589031, 12734434, 15770523, 15972445]; amentoflavone [PMID 28185818]; amidotrizoic acid [PMID 17173243]; amifostine [PMID 15985719]; aminoguanidine [PMID 16980304]; aminophylline [PMID 15645133]; amiodarone [PMID 21224497, 23912912, 34434487]; amlodipine [PMID 21376258, 36207783]; amodiaquine [PMID 31629065]; andrographolide [PMID 23845849, 24563380, 35917943]; anthra[1,9-cd]pyrazol-6(2H)-one [PMID 14724571, 17317842, 18412143, 19540902, 19747539, 19954742 and 10 more]; anthraquinone [PMID 19686834]; apigenin [PMID 15486995, 24070738]; aprepitant [PMID 30145367]; arachidonic acid [PMID 19540902, 19620254, 19720122]; arecoline [PMID 22108589, 33929070]; aristolochic acid A [PMID 26656393, 31048001, 33212167, 34167444, 35850572, 36037877]; arotinoid acid [PMID 16109544, 16909596]; arsenite(3-) [PMID 18077580, 20083129, 26677073, 28444938, 29324385, 32302855 and 2 more]; artesunate [PMID 24704559, 33002460]; asarone [PMID 29174417]; asbestos [PMID 22076105, 22398240]; asiatic acid [PMID 30802477]; astilbin [PMID 29471006]; astragaloside IV [PMID 33285147, 36322813].
BCL2 is affected by atorvastatin [PMID 16470222, 31423616]; atrazine [PMID 20036412, 21333729, 30084861, 33485040, 34090108, 34994930 and 1 more]; aurantio-obtusin [PMID 35995123]; avermectin [PMID 33381906]; azadirachtin A [PMID 20429769]; aziridines [PMID 15174162]; baicalein [PMID 33838155]; baicalin [PMID 36446982]; bathocuproine disulfonic acid [PMID 24614111]; beauvericin [PMID 29203277, 32956828]; belinostat [PMID 26272509, 27188386]; benomyl [PMID 16903866]; benzene [PMID 18724895, 19162166, 20850422, 21143203]; benzo[a]pyrene [PMID 9395224, 11782367, 16041517, 18174961, 18656336, 19770486 and 23 more]; benzo[a]pyrene diol epoxide I [PMID 27694624, 28593498]; benzo[b]fluoranthene [PMID 21776270]; benzoates [PMID 29472718]; benzoic acid [PMID 26088127]; benzophenanthridine [PMID 23117580]; benzothiazoles [PMID 23339777]; berberine [PMID 16505103, 20656010, 23954465, 25600690, 26712469, 36070022]; beta-Elemonic acid [PMID 33878321]; beta-aminopropionitrile [PMID 24614111]; beta-carotene [PMID 26733226]; beta-ionone [PMID 23100158, 31506784, 36843289].